Organosulfur degradation in Pongo abelii (Sumatran orangutan) (Pongo pygmaeus abelii)

Class: Organosulfur degradation

Member: Methanethiol oxidase, gene SELENBP1, UniProt Q5RF48, EC 1.8.3.4
  methanethiol + O2 + H2O = hydrogen sulfide + formaldehyde + H2O2 + H(+) [RHEA:11812]
  Location: Nucleus. Cytoplasm, cytosol. Membrane; Peripheral membrane protein
  Function: Catalyzes the oxidation of methanethiol, an organosulfur compound known to be produced in substantial amounts by gut bacteria (By similarity). Selenium-binding protein which may be involved in the sensing of reactive xenobiotics in the cytoplasm. May be involved in intra-Golgi protein transport (By similarity).
  Evidence for the pathway: by similarity
